Lipa mouse PMID:25807535
GO-CAM causal activity model. Organism: Mus musculus.
Gene products: Lipa

Activities:
1. activity of Lipa [PMID 25807535]
   is causally upstream of or within lysosome organization [PMID 25807535]

2. activity of Lipa [PMID 25807535]
   is causally upstream of or within mitochondrion organization [PMID 25807535]

3. activity of Lipa [PMID 25807535]
   is causally upstream of or within regulation of membrane potential [PMID 25807535]

4. activity of Lipa [PMID 25807535]
   is causally upstream of or within respiratory burst involved in inflammatory response [PMID 25807535]

5. activity of Lipa [PMID 25807535]
   is causally upstream of or within glycolytic process [PMID 25807535]

6. activity of Lipa [PMID 25807535]
   is causally upstream of or within TOR signaling [PMID 25807535]

7. activity of Lipa [PMID 25807535]
   is causally upstream of or within response to rapamycin [PMID 25807535]

8. activity of Lipa [PMID 25807535]
   is causally upstream of or within cell population proliferation [PMID 25807535]